Reaction: calciol (MNXM1364326) = 7-dehydrocholesterol (MNXM730454)
Mass and charge balanced.

The same reaction in each source database:
- BiGG: Calciol; (+)-Vitamin D3 = Cholesta-5,7-dien-3beta-ol
- ModelSEED: Provitamin D3 = Vitamin D3
- VMH: cholesta-5,7-dien-3beta-ol => calciol

Names: HMR 2114

Source identifiers: BiGG HMR_2114, ModelSEED rxn02372, VMH HMR_2114
MetaNetX MNXR125322
